1,2-propanediol degradation in Limosilactobacillus reuteri (strain DSM 20016) (Lactobacillus reuteri)

Class: Polyol metabolism

Member: Bacterial microcompartment shell protein PduB, gene pduB (Lreu_1748), UniProt A5VMB3
  Location: Bacterial microcompartment
  Function: One of the major shell proteins of the bacterial microcompartment (BMC) dedicated to 1,2-propanediol (1,2-PD) degradation (By similarity). Probably involved in a propanediol fermentation/reuterin formation pathway (Probable).
  Evidence for the pathway: curator inference (PMID:21379339)
Member: Phosphate propanoyltransferase, gene pduL (Lreu_1740), UniProt A5VMA5, EC 2.3.1.222
  propanoyl-CoA + phosphate = propanoyl phosphate + CoA [RHEA:28046]
  Cofactors: Zn(2+)
  Location: Bacterial microcompartment
